Inhibition of Cell Proliferation and Cell Death by Apigetrin through Death Receptor-Mediated Pathway in Hepatocellular Cancer Cells
Inhibition of Cell Proliferation and Cell Death by Apigetrin through Death Receptor-Mediated Pathway in Hepatocellular Cancer Cells. Pritam Bhagwan Bhosale, et al. Biomolecules. 2023 Jul;13(7):1131. PMC10377660, F7

Schematic illustration of the anticancer effects of apigetrin in HepG2 cells.

Possible Homo sapiens genes, matched automatically to the figure's text: CASP1, CASP2, CASP4, CASP5, CASP6, CASP8, CASP9, CASP10, CASP12, CASP14, CASP3, CASP7, BAX, FASLG, FAS, PARP1, COL11A2, PARP2, PARP3, PARP4, PARP6, PARP8, PARP9, PARP10, PARP11, PARP12, PARP14, PARP15, PARP16, TNKS, TNKS2, TIPARP, CCNB1, WARS1
